Compound: (R)-DNPA
KEGG compound C18835

Properties
  Formula: C16H14O5
  Exact mass: 286.0841
  Mol weight: 286.28

Reactions
  (R)-Hemiketal <=> (R)-DNPA + H2O (R09311)

Pathways
  Biosynthesis of type II polyketide products (map01057)
  Biosynthesis of secondary metabolites (map01110)

Cross-references
  PubChem: 124489509
